Text mining of the figure suggests these Homo sapiens genes: BAK1, BIN2, CPD

Caption: Brassinosteroid signaling and biosynthesis pathway following Chloris virgata. (A) The possible BR signaling transduction in C. virgata. BAK1, BRI1 associated receptor kinase; BRI1, BR insensitive 1; BRL1, BRI1 like; BSK1, BR signaling kinase 1; BKI1, BRI1 kinase inhibitor 1; BSU1, BRI1 suppressor 1; BIN2, BR insensitive 2; BSS1, blade on petiole 1; BES1, brassinazole resistant 2; BZR1, brassinazole resistant 1. (B) BR biosynthesis early C-22 oxidation and late C-6 oxidation pathway in C. virgata. DET2, de-etiolated 2; DWF4, dwarf 4; CPD, constitutive photomorphogenic dwarf; BR6ox, BR 6-oxidase; BL, brassinolide; BAS1, phyb activation tagged suppressor 1. The arrows indicate each steps.
Paper: Transcriptome Analysis of Chloris virgata, Which Shows the Fastest Germination and Growth in the Major Mongolian Grassland Plant. Byambajav Bolortuya, et al. Front Plant Sci. 2021;12:684987. PMC8275185, F8
Pathway figure: Transcriptome Analysis of Chloris virgata, Which Shows the Fastest Germination and Growth in the Major Mongolian Grassland Plant
